Ligand: Itga4
Organism: Mus musculus
Protein name: Integrin alpha-4

Receptors in cell-cell communication lists:
Cd44 (CD44 antigen): listed by NicheNet v1; predicted
Cxcr4 (C-X-C chemokine receptor type 4): listed by NicheNet v1; predicted
Itgb7 (Integrin beta-7): listed by NicheNet v1; predicted
Jam2 (Junctional adhesion molecule B): listed by NicheNet v1; predicted
Jam3 (Junctional adhesion molecule C): listed by NicheNet v1; predicted
Madcam1 (Mucosal addressin cell adhesion molecule 1): listed by NicheNet v1; most lists have ligand and receptor the other way round; predicted
Ptch1 (Protein patched homolog 1): listed by NicheNet v1; predicted
Rpsa (Small ribosomal subunit protein uS2): listed by NicheNet v1; predicted
Tfrc (Transferrin receptor protein 1): listed by NicheNet v1; predicted
Vcam1 (Vascular cell adhesion protein 1): listed by NicheNet v1; most lists have ligand and receptor the other way round